Transport reactions in Escherichia coli (part 6 of 7)
Subsystem of Escherichia coli str. B substr. BL21(DE3) (BioModels MODEL2408040002), a genome-scale metabolic model of Escherichia coli. It holds 831 reactions and 495 genes.
The model assigns no subsystems; reactions are grouped by the KEGG pathway of their KEGG reaction, so a group may be only a fragment of its pathway.

608. Phosphatidylglycerol transport via ABC system (n-C16:1, periplasm) (PG161abcpp)
   ATP [cytosol] + H2O [cytosol] + Phosphatidylglycerol (dihexadec-9-enoyl, n-C16:1) [cytosol] -> ADP [cytosol] + H+ [cytosol] + Phosphatidylglycerol (dihexadec-9-enoyl, n-C16:1) [periplasm] + Phosphate [cytosol]
   Genes: msbA [ECD_00918]

609. Phosphatidylglycerophosphate transport via ABC system (n-C12:0, periplasm) (PGP120abcpp)
   ATP [cytosol] + H2O [cytosol] + Phosphatidylglycerophosphate (didodecanoyl, n-C12:0) [cytosol] -> ADP [cytosol] + H+ [cytosol] + Phosphatidylglycerophosphate (didodecanoyl, n-C12:0) [periplasm] + Phosphate [cytosol]
   Genes: msbA [ECD_00918]

610. Phosphatidylglycerophosphate transport via ABC system (n-C16:1, periplasm) (PGP161abcpp)
   ATP [cytosol] + H2O [cytosol] + Phosphatidylglycerophosphate (dihexadec-9-enoyl, n-C16:1) [cytosol] -> ADP [cytosol] + H+ [cytosol] + Phosphatidylglycerophosphate (dihexadec-9-enoyl, n-C16:1) [periplasm] + Phosphate [cytosol]
   Genes: msbA [ECD_00918]

611. Phosphatidylglycerophosphate transport via ABC system (n-C18:1, periplasm) (PGP181abcpp)
   ATP [cytosol] + H2O [cytosol] + Phosphatidylglycerophosphate (dioctadec-11-enoyl, n-C18:1) [cytosol] -> ADP [cytosol] + H+ [cytosol] + Phosphatidylglycerophosphate (dioctadec-11-enoyl, n-C18:1) [periplasm] + Phosphate [cytosol]
   Genes: msbA [ECD_00918]

612. Phosphatidate transport via ABC system (n-C12:0, periplasm) (PA120abcpp)
   ATP [cytosol] + H2O [cytosol] + 1,2-didodecanoyl-sn-glycerol 3-phosphate [cytosol] -> ADP [cytosol] + H+ [cytosol] + 1,2-didodecanoyl-sn-glycerol 3-phosphate [periplasm] + Phosphate [cytosol]
   Genes: msbA [ECD_00918]

613. Phosphatidate transport via ABC system (n-C16:0, periplasm) (PA160abcpp)
   ATP [cytosol] + H2O [cytosol] + 1,2-dihexadecanoyl-sn-glycerol 3-phosphate [cytosol] -> ADP [cytosol] + H+ [cytosol] + 1,2-dihexadecanoyl-sn-glycerol 3-phosphate [periplasm] + Phosphate [cytosol]
   Genes: msbA [ECD_00918]

614. Phosphatidate transport via ABC system (n-C18:1, periplasm) (PA181abcpp)
   ATP [cytosol] + H2O [cytosol] + 1,2-dioctadec-11-enoyl-sn-glycerol 3-phosphate [cytosol] -> ADP [cytosol] + H+ [cytosol] + 1,2-dioctadec-11-enoyl-sn-glycerol 3-phosphate [periplasm] + Phosphate [cytosol]
   Genes: msbA [ECD_00918]

615. 1,2 diacylglycerol transport via flipping (periplasm to cytoplasm, n-C14:1) (12DGR141tipp)
   1,2-Diacyl-sn-glycerol (ditetradec-7-enoyl, n-C14:1) [periplasm] -> 1,2-Diacyl-sn-glycerol (ditetradec-7-enoyl, n-C14:1) [cytosol]

616. Phosphatidylglycerol transport via ABC system (n-C16:0, periplasm) (PG160abcpp)
   ATP [cytosol] + H2O [cytosol] + Phosphatidylglycerol (dihexadecanoyl, n-C16:0) [cytosol] -> ADP [cytosol] + H+ [cytosol] + Phosphatidylglycerol (dihexadecanoyl, n-C16:0) [periplasm] + Phosphate [cytosol]
   Genes: msbA [ECD_00918]

617. Phosphatidylglycerophosphate transport via ABC system (n-C14:0, periplasm) (PGP140abcpp)
   ATP [cytosol] + H2O [cytosol] + Phosphatidylglycerophosphate (ditetradecanoyl, n-C14:0) [cytosol] -> ADP [cytosol] + H+ [cytosol] + Phosphatidylglycerophosphate (ditetradecanoyl, n-C14:0) [periplasm] + Phosphate [cytosol]
   Genes: msbA [ECD_00918]

618. Fe(III)hydroxamate unloaded secretion (FE3HOXUtex)
   Fe(III)hydoxamate, unloaded [cytosol] + H+ [periplasm] -> Fe(III)hydoxamate, unloaded [periplasm] + H+ [cytosol]

619. Fe(III)hydroxamate unloaded secretion (extracellular) (FE3HOXUtpp)
   Fe(III)hydoxamate, unloaded [periplasm] + H+ [periplasm] -> Fe(III)hydoxamate, unloaded [extracellular space] + H+ [cytosol]

620. Guanosine transport via diffusion (extracellular to periplasm) (GSNtex)
   Guanosine [extracellular space] <-> Guanosine [periplasm]
   Genes: ompN [ECD_01348] or phoE [ECD_00238] or ompF [ECD_00933] or ompC [ECD_02142]

621. Guanosine transport in via proton symport (periplasm) (GSNt2pp)
   Guanosine [periplasm] + H+ [periplasm] -> Guanosine [cytosol] + H+ [cytosol]
   Genes: nupG [ECD_02794]

622. Guanosine transport out via proton antiport (periplasm) (GSNt3pp)
   Guanosine [cytosol] + H+ [periplasm] -> Guanosine [periplasm] + H+ [cytosol]
   Genes: nepI [ECD_03546]

623. Formate transport via diffusion (extracellular to periplasm) (FORtex)
   Formate [extracellular space] <-> Formate [periplasm]
   Genes: ompN [ECD_01348] or phoE [ECD_00238] or ompF [ECD_00933] or ompC [ECD_02142]

624. Formate transport via proton symport (uptake only, periplasm) (FORt2pp)
   Formate [periplasm] + H+ [periplasm] -> Formate [cytosol] + H+ [cytosol]
   Genes: focA [ECD_00908] or focB [ECD_02384]

625. Formate transport via diffusion (cytoplasm to periplasm) (FORtppi)
   Formate [cytosol] -> Formate [periplasm]
   Genes: focA [ECD_00908] or focB [ECD_02384]

626. Formate dehydrogenase (quinone-8) (periplasm) (FDH4pp)
   Formate [periplasm] + 2 H+ [cytosol] + Ubiquinone-8 [cytosol] -> CO2 [periplasm] + H+ [periplasm] + Ubiquinol-8 [cytosol]
   Genes: (fdoG [ECD_03779] and fdoH [ECD_03778] and fdoI [ECD_03777]) or (fdnI [ECD_01434] and fdnG [ECD_01432] and fdnH [ECD_01433])

627. Ribose transport via diffusion (extracellular to periplasm) (RIBtex)
   D-Ribose [extracellular space] <-> D-Ribose [periplasm]
   Genes: ompN [ECD_01348] or phoE [ECD_00238] or ompF [ECD_00933] or ompC [ECD_02142]

628. D-ribose transport via ABC system (periplasm) (RIBabcpp), EC 3.6.3.17
   ATP [cytosol] + H2O [cytosol] + D-Ribose [periplasm] -> ADP [cytosol] + H+ [cytosol] + Phosphate [cytosol] + D-Ribose [cytosol]
   Genes: (yjfF [ECD_04099] and ytfQ [ECD_04096] and ytfR [ECD_04097] and ytfT [ECD_04098]) or (alsA [ECD_03959] and alsC [ECD_03958] and alsB [ECD_03960]) or (ECD_03635 and ECD_03636 and ECD_03637)

629. Thiamine transport via diffusion (extracellular to periplasm) (THMtex)
   Thiamin [extracellular space] <-> Thiamin [periplasm]
   Genes: ompN [ECD_01348] or phoE [ECD_00238] or ompF [ECD_00933] or ompC [ECD_02142]

630. Thiamine transport via ABC system (periplasm) (THMabcpp)
   ATP [cytosol] + H2O [cytosol] + Thiamin [periplasm] -> ADP [cytosol] + H+ [cytosol] + Phosphate [cytosol] + Thiamin [cytosol]
   Genes: thiB [ECD_00070] and thiQ [ECD_00068] and thiP [ECD_00069]

631. L-xylulose transport via diffusion (extracellular to periplasm) (XYLUtex)
   L-Xylulose [extracellular space] <-> L-Xylulose [periplasm]
   Genes: ompN [ECD_01348] or phoE [ECD_00238] or ompF [ECD_00933] or ompC [ECD_02142]

632. L-xylulose transport in via proton symport (periplasm) (XYLUt2pp)
   H+ [periplasm] + L-Xylulose [periplasm] -> H+ [cytosol] + L-Xylulose [cytosol]
   Genes: yiaN [ECD_03430] and yiaM [ECD_03429] and yiaO [ECD_03431]

633. Allose transport via diffusion (extracellular to periplasm) (ALLtex)
   D-Allose [extracellular space] <-> D-Allose [periplasm]
   Genes: ompN [ECD_01348] or ompF [ECD_00933] or phoE [ECD_00238] or ompC [ECD_02142]

634. D-allose transport via ABC system (periplasm) (ALLabcpp)
   D-Allose [periplasm] + ATP [cytosol] + H2O [cytosol] -> ADP [cytosol] + D-Allose [cytosol] + H+ [cytosol] + Phosphate [cytosol]
   Genes: alsB [ECD_03960] and alsA [ECD_03959] and alsC [ECD_03958]

635. Dihydroxyphenylacetaldehyde transport via diffusion (extracellular to periplasm) (34dhpactex)
   3,4-Dihydroxyphenylacetaldehyde [extracellular space] <-> 3,4-Dihydroxyphenylacetaldehyde [periplasm]
   Genes: ompN [ECD_01348] or phoE [ECD_00238] or ompF [ECD_00933] or ompC [ECD_02142]

636. Maltohexaose transport via diffusion (extracellular to periplasm) irreversible (MALTHXtexi)
   Maltohexaose [extracellular space] -> Maltohexaose [periplasm]
   Genes: lamB [ECD_03908]

637. Maltohexaose transport via ABC system (periplasm) (MALTHXabcpp)
   ATP [cytosol] + H2O [cytosol] + Maltohexaose [periplasm] -> ADP [cytosol] + H+ [cytosol] + Maltohexaose [cytosol] + Phosphate [cytosol]
   Genes: malF [ECD_03905] and malE [ECD_03906] and malG [ECD_03904] and malK [ECD_03907]

638. Ferric 2,3-dihydroxybenzoylserine transport via ton system (extracellular) (FE3DHBZStonex)
   Ferric 2,3-dihydroxybenzoylserine [extracellular space] + H+ [periplasm] -> Ferric 2,3-dihydroxybenzoylserine [periplasm] + H+ [cytosol]
   Genes: (exbB [ECD_02880] and tonB [ECD_01226] and exbD [ECD_02879] and fiu [ECD_00772]) or (exbB [ECD_02880] and tonB [ECD_01226] and exbD [ECD_02879] and cirA [ECD_02084])

639. 2,3-diaminopropionate transport via diffusion (23DAPPAtex)
   2,3-diaminopropionate [extracellular space] <-> 2,3-diaminopropionate [periplasm]
   Genes: ompN [ECD_01348] or phoE [ECD_00238] or ompF [ECD_00933] or ompC [ECD_02142]

640. 2,3-diaminopropionate transport in via proton symport (23DAPPAt2pp)
   2,3-diaminopropionate [periplasm] + H+ [periplasm] -> 2,3-diaminopropionate [cytosol] + H+ [cytosol]

641. Ferroxamine transport via ton system (extracellular) (FEOXAMtonex)
   Generic ferrioxamine-Fe-III [extracellular space] + H+ [periplasm] -> Generic ferrioxamine-Fe-III [periplasm] + H+ [cytosol]
   Genes: fhuA [ECD_00149] and exbB [ECD_02880] and tonB [ECD_01226] and exbD [ECD_02879]

642. Ferroxamine transport via ABC system (periplasm) (FEOXAMabcpp)
   ATP [cytosol] + Generic ferrioxamine-Fe-III [periplasm] + H2O [cytosol] -> ADP [cytosol] + Generic ferrioxamine-Fe-III [cytosol] + H+ [cytosol] + Phosphate [cytosol]
   Genes: fhuB [ECD_00152] and fhuD [ECD_00151] and fhuC [ECD_00150]

643. Undecaprenyl phosphate transport (cytoplasm to periplasm) (UDCPPtppi)
   Undecaprenyl phosphate [periplasm] -> Undecaprenyl phosphate [cytosol]

644. Murein polymerizing transglycosylase (MPTG)
   2 Undecaprenyl-diphospho-N-acetylmuramoyl-(N-acetylglucosamine)-L-ala-D-glu-meso-2,6-diaminopimeloyl-D-ala-D-ala [cytosol] -> 2 H+ [cytosol] + Two linked disacharide pentapeptide murein units (uncrosslinked, middle of chain) [periplasm] + 2 Undecaprenyl diphosphate [cytosol]
   Genes: (murJ [ECD_01065] and pbpC [ECD_02411] and ftsW [ECD_00090]) or (ftsW [ECD_00090] and murJ [ECD_01065] and mtgA [ECD_03073]) or (murJ [ECD_01065] and mrcA [ECD_03248] and ftsW [ECD_00090]) or (murJ [ECD_01065] and mrcB [ECD_00148] and ftsW [ECD_00090])

645. Murein polymerizing transglycosylase 2 (three linked units) (MPTG2)
   Two linked disacharide pentapeptide murein units (uncrosslinked, middle of chain) [periplasm] + Undecaprenyl-diphospho-N-acetylmuramoyl-(N-acetylglucosamine)-L-ala-D-glu-meso-2,6-diaminopimeloyl-D-ala-D-ala [cytosol] -> H+ [cytosol] + Three linked disacharide pentapeptide murein units (uncrosslinked, middle of chain) [periplasm] + Undecaprenyl diphosphate [cytosol]
   Genes: (murJ [ECD_01065] and mrcA [ECD_03248] and ftsW [ECD_00090]) or (murJ [ECD_01065] and mrcB [ECD_00148] and ftsW [ECD_00090]) or (ftsW [ECD_00090] and murJ [ECD_01065] and mtgA [ECD_03073]) or (murJ [ECD_01065] and pbpC [ECD_02411] and ftsW [ECD_00090])

646. Sodium transport out via proton antiport (cytoplasm to periplasm) (NAt3pp)
   H+ [periplasm] + Sodium [cytosol] -> H+ [cytosol] + Sodium [periplasm]
   Genes: mdfA [ECD_00809] or chaA [ECD_01194]

647. KDO(2)-lipid IV A transport via ABC system (periplasm) (K2L4Aabcpp)
   ATP [cytosol] + H2O [cytosol] + KDO(2)-lipid IV(A) [cytosol] -> ADP [cytosol] + H+ [cytosol] + KDO(2)-lipid IV(A) [periplasm] + Phosphate [cytosol]
   Genes: msbA [ECD_00918]

648. KDO(2)-lipid IV A transport via ABC system (periplasm to extracellular) (K2L4Aabctex)
   ATP [cytosol] + H2O [cytosol] + KDO(2)-lipid IV(A) [periplasm] -> ADP [cytosol] + H+ [cytosol] + KDO(2)-lipid IV(A) [extracellular space] + Phosphate [cytosol]
   Genes: lptD [ECD_00058] and lptB [ECD_03066] and lptF [ECD_04127] and lptG [ECD_04128] and lptC [ECD_03064] and lptA [ECD_03065] and lptE [ECD_00610]

649. Mercury (Hg+2) transport out via proton antiport (periplasm) (HG2t3pp)
   H+ [periplasm] + Mercury charged 2 [cytosol] -> H+ [cytosol] + Mercury charged 2 [periplasm]
   Genes: fieF [ECD_03800]

650. Cytochrome oxidase bo3 (ubiquinol-8: 4 protons) (periplasm) (CYTBO3_4pp)
   4 H+ [cytosol] + 0.5 O2 [cytosol] + Ubiquinol-8 [cytosol] -> H2O [cytosol] + 4 H+ [periplasm] + Ubiquinone-8 [cytosol]
   Genes: cyoD [ECD_00380] and cyoA [ECD_00383] and cyoB [ECD_00382] and cyoC [ECD_00381]

651. Myo-inositol phosphate transport via diffusion (extracellular to periplasm) (MINOHPtexi)
   Myo-Inositol hexakisphosphate [extracellular space] -> Myo-Inositol hexakisphosphate [periplasm]

652. Propanal transport via diffusion (extracellular to periplasm) (PPALtex)
   Propanal [extracellular space] <-> Propanal [periplasm]
   Genes: ompN [ECD_01348] or phoE [ECD_00238] or ompF [ECD_00933] or ompC [ECD_02142]

653. Propanal transport via channel (periplasm) (PPALtpp)
   Propanal [cytosol] <-> Propanal [periplasm]

654. Calcium (Ca+2) transport via diffusion (extracellular to periplasm) (CA2tex), EC 3.6.3.8
   Calcium [extracellular space] <-> Calcium [periplasm]
   Genes: ompN [ECD_01348] or phoE [ECD_00238] or ompF [ECD_00933] or ompC [ECD_02142]

655. Calcium / sodium antiporter (1:1) (CAt6pp)
   Calcium [cytosol] + Sodium [periplasm] <-> Calcium [periplasm] + Sodium [cytosol]
   Genes: yrbG [ECD_03061]

656. (R)-Propane-1,2-diol transport via diffusion (extracellular to periplasm) (12PPDRtex)
   (R)-Propane-1,2-diol [extracellular space] <-> (R)-Propane-1,2-diol [periplasm]
   Genes: ompN [ECD_01348] or phoE [ECD_00238] or ompF [ECD_00933] or ompC [ECD_02142]

657. (R)-Propane-1,2-diol facilitated transport (periplasm) (12PPDRtpp)
   (R)-Propane-1,2-diol [periplasm] <-> (R)-Propane-1,2-diol [cytosol]

658. Fructose 6-phosphate transport via diffusion (extracellular to periplasm) (F6Ptex)
   D-Fructose 6-phosphate [extracellular space] <-> D-Fructose 6-phosphate [periplasm]
   Genes: ompN [ECD_01348] or phoE [ECD_00238] or ompF [ECD_00933] or ompC [ECD_02142]

659. Fructose-6-phosphate transport via phosphate antiport (periplasm) (F6Pt6_2pp)
   D-Fructose 6-phosphate [periplasm] + 2 Phosphate [cytosol] -> D-Fructose 6-phosphate [cytosol] + 2 Phosphate [periplasm]
   Genes: uhpT [ECD_03550]

660. D-glucosamine 6-phosphate transport via diffusion (extracellular to periplasm) (GAMAN6Ptex)
   D-Glucosamine 6-phosphate [extracellular space] <-> D-Glucosamine 6-phosphate [periplasm]
   Genes: ompN [ECD_01348] or phoE [ECD_00238] or ompF [ECD_00933] or ompC [ECD_02142]

661. D-Glucosamine 6-phosphate transport via phosphate antiport (periplasm) (GAM6Pt6_2pp)
   D-Glucosamine 6-phosphate [periplasm] + 2 Phosphate [cytosol] -> D-Glucosamine 6-phosphate [cytosol] + 2 Phosphate [periplasm]
   Genes: uhpT [ECD_03550]

662. L-Prolinylglycine transport via diffusion (extracellular to periplasm) (PROGLYtex)
   L-Prolinylglycine [extracellular space] <-> L-Prolinylglycine [periplasm]
   Genes: ompN [ECD_01348] or phoE [ECD_00238] or ompF [ECD_00933] or ompC [ECD_02142]

663. L-Prolinylglycine (Pro-Gly) transport via ABC system (periplasm) (PROGLYabcpp)
   ATP [cytosol] + H2O [cytosol] + L-Prolinylglycine [periplasm] -> ADP [cytosol] + H+ [cytosol] + Phosphate [cytosol] + L-Prolinylglycine [cytosol]
   Genes: dppD [ECD_03392] and dppC [ECD_03393] and dppA [ECD_03395] and dppF [ECD_03391] and dppB [ECD_03394]

664. 1,2 diacylglycerol transport via flipping (periplasm to cytoplasm, n-C14:0) (12DGR140tipp)
   1,2-Diacyl-sn-glycerol (ditetradecanoyl, n-C14:0) [periplasm] -> 1,2-Diacyl-sn-glycerol (ditetradecanoyl, n-C14:0) [cytosol]

665. 1,2 diacylglycerol transport via flipping (periplasm to cytoplasm, n-C16:0) (12DGR160tipp)
   1,2-Diacyl-sn-glycerol (dihexadecanoyl, n-C16:0) [periplasm] -> 1,2-Diacyl-sn-glycerol (dihexadecanoyl, n-C16:0) [cytosol]

666. 1,2 diacylglycerol transport via flipping (periplasm to cytoplasm, n-C18:0) (12DGR180tipp)
   1,2-Diacyl-sn-glycerol (dioctadecanoyl, n-C18:0) [periplasm] -> 1,2-Diacyl-sn-glycerol (dioctadecanoyl, n-C18:0) [cytosol]

667. Phosphatidylethanolamine transport via ABC system (n-C14:1, periplasm) (PE141abcpp)
   ATP [cytosol] + H2O [cytosol] + Phosphatidylethanolamine (ditetradec-7-enoyl, n-C14:1) [cytosol] -> ADP [cytosol] + H+ [cytosol] + Phosphatidylethanolamine (ditetradec-7-enoyl, n-C14:1) [periplasm] + Phosphate [cytosol]
   Genes: msbA [ECD_00918]

668. Phosphatidylethanolamine transport via ABC system (n-C16:0, periplasm) (PE160abcpp)
   ATP [cytosol] + H2O [cytosol] + Phosphatidylethanolamine (dihexadecanoyl, n-C16:0) [cytosol] -> ADP [cytosol] + H+ [cytosol] + Phosphatidylethanolamine (dihexadecanoyl, n-C16:0) [periplasm] + Phosphate [cytosol]
   Genes: msbA [ECD_00918]

669. Phosphatidylethanolamine transport via ABC system (n-C16:1, periplasm) (PE161abcpp)
   ATP [cytosol] + H2O [cytosol] + Phosphatidylethanolamine (dihexadec-9enoyl, n-C16:1) [cytosol] -> ADP [cytosol] + H+ [cytosol] + Phosphatidylethanolamine (dihexadec-9enoyl, n-C16:1) [periplasm] + Phosphate [cytosol]
   Genes: msbA [ECD_00918]

670. Phosphatidylglycerol transport via ABC system (n-C14:0, periplasm) (PG140abcpp)
   ATP [cytosol] + H2O [cytosol] + Phosphatidylglycerol (ditetradecanoyl, n-C14:0) [cytosol] -> ADP [cytosol] + H+ [cytosol] + Phosphatidylglycerol (ditetradecanoyl, n-C14:0) [periplasm] + Phosphate [cytosol]
   Genes: msbA [ECD_00918]

671. Phosphatidylglycerol transport via ABC system (n-C14:1, periplasm) (PG141abcpp)
   ATP [cytosol] + H2O [cytosol] + Phosphatidylglycerol (ditetradec-7-enoyl, n-C14:1) [cytosol] -> ADP [cytosol] + H+ [cytosol] + Phosphatidylglycerol (ditetradec-7-enoyl, n-C14:1) [periplasm] + Phosphate [cytosol]
   Genes: msbA [ECD_00918]

672. Phosphatidylglycerol transport via ABC system (n-C18:0, periplasm) (PG180abcpp)
   ATP [cytosol] + H2O [cytosol] + Phosphatidylglycerol (dioctadecanoyl, n-C18:0) [cytosol] -> ADP [cytosol] + H+ [cytosol] + Phosphatidylglycerol (dioctadecanoyl, n-C18:0) [periplasm] + Phosphate [cytosol]
   Genes: msbA [ECD_00918]

673. Phosphatidylglycerol transport via ABC system (n-C18:1, periplasm) (PG181abcpp)
   ATP [cytosol] + H2O [cytosol] + Phosphatidylglycerol (dioctadec-11-enoyl, n-C18:1) [cytosol] -> ADP [cytosol] + H+ [cytosol] + Phosphatidylglycerol (dioctadec-11-enoyl, n-C18:1) [periplasm] + Phosphate [cytosol]
   Genes: msbA [ECD_00918]

674. Phosphatidylglycerophosphate transport via ABC system (n-C14:1, periplasm) (PGP141abcpp)
   ATP [cytosol] + H2O [cytosol] + Phosphatidylglycerophosphate (ditetradec-7-enoyl, n-C14:1) [cytosol] -> ADP [cytosol] + H+ [cytosol] + Phosphatidylglycerophosphate (ditetradec-7-enoyl, n-C14:1) [periplasm] + Phosphate [cytosol]
   Genes: msbA [ECD_00918]

675. Phosphatidylglycerophosphate transport via ABC system (n-C16:0, periplasm) (PGP160abcpp)
   ATP [cytosol] + H2O [cytosol] + Phosphatidylglycerophosphate (dihexadecanoyl, n-C16:0) [cytosol] -> ADP [cytosol] + H+ [cytosol] + Phosphatidylglycerophosphate (dihexadecanoyl, n-C16:0) [periplasm] + Phosphate [cytosol]
   Genes: msbA [ECD_00918]

676. Phosphatidylglycerophosphate transport via ABC system (n-C18:0, periplasm) (PGP180abcpp)
   ATP [cytosol] + H2O [cytosol] + Phosphatidylglycerophosphate (dioctadecanoyl, n-C18:0) [cytosol] -> ADP [cytosol] + H+ [cytosol] + Phosphatidylglycerophosphate (dioctadecanoyl, n-C18:0) [periplasm] + Phosphate [cytosol]
   Genes: msbA [ECD_00918]

677. Phosphatidate transport via ABC system (n-C14:0, periplasm) (PA140abcpp)
   ATP [cytosol] + H2O [cytosol] + 1,2-ditetradecanoyl-sn-glycerol 3-phosphate [cytosol] -> ADP [cytosol] + H+ [cytosol] + 1,2-ditetradecanoyl-sn-glycerol 3-phosphate [periplasm] + Phosphate [cytosol]
   Genes: msbA [ECD_00918]

678. 1,2 diacylglycerol transport via flipping (periplasm to cytoplasm, n-C12:0) (12DGR120tipp)
   1,2-Diacyl-sn-glycerol (didodecanoyl, n-C12:0) [periplasm] -> 1,2-Diacyl-sn-glycerol (didodecanoyl, n-C12:0) [cytosol]

679. Phosphatidylglycerol transport via ABC system (n-C12:0, periplasm) (PG120abcpp)
   ATP [cytosol] + H2O [cytosol] + Phosphatidylglycerol (didodecanoyl, n-C12:0) [cytosol] -> ADP [cytosol] + H+ [cytosol] + Phosphatidylglycerol (didodecanoyl, n-C12:0) [periplasm] + Phosphate [cytosol]
   Genes: msbA [ECD_00918]

680. Phosphatidylethanolamine transport via ABC system (n-C14:0, periplasm) (PE140abcpp)
   ATP [cytosol] + H2O [cytosol] + Phosphatidylethanolamine (ditetradecanoyl, n-C14:0) [cytosol] -> ADP [cytosol] + H+ [cytosol] + Phosphatidylethanolamine (ditetradecanoyl, n-C14:0) [periplasm] + Phosphate [cytosol]
   Genes: msbA [ECD_00918]

681. L-Cysteinylglycine transport via diffusion (extracellular to periplasm) (CGLYtex)
   Cys Gly [extracellular space] <-> Cys Gly [periplasm]
   Genes: ompN [ECD_01348] or phoE [ECD_00238] or ompF [ECD_00933] or ompC [ECD_02142]

682. L-Cysteinylglycine (Cys-Gly) transport via ABC system (periplasm) (CGLYabcpp)
   ATP [cytosol] + Cys Gly [periplasm] + H2O [cytosol] -> ADP [cytosol] + Cys Gly [cytosol] + H+ [cytosol] + Phosphate [cytosol]
   Genes: dppF [ECD_03391] and dppC [ECD_03393] and dppA [ECD_03395] and dppB [ECD_03394] and dppD [ECD_03392]

683. 2-Acyl-sn-glycero-3-phosphoethanolamine (n-C18:1) transporter via facilitated diffusion (periplasm) (2AGPE181tipp)
   2-Acyl-sn-glycero-3-phosphoethanolamine (n-C18:1) [periplasm] -> 2-Acyl-sn-glycero-3-phosphoethanolamine (n-C18:1) [cytosol]
   Genes: lplT [ECD_02683]

684. 2-Acyl-sn-glycero-3-phosphatidate (n-C14:0) transporter via facilitated diffusion (periplasm) (2AGPA140tipp)
   2-tetradecanoyl-sn-glycerol 3-phosphate [periplasm] -> 2-tetradecanoyl-sn-glycerol 3-phosphate [cytosol]
   Genes: lplT [ECD_02683]

685. 2-Acyl-sn-glycero-3-phosphatidate (n-C16:0) transporter via facilitated diffusion (periplasm) (2AGPA160tipp)
   2-hexadecanoyl-sn-glycerol 3-phosphate [periplasm] -> 2-hexadecanoyl-sn-glycerol 3-phosphate [cytosol]
   Genes: lplT [ECD_02683]

686. 2-Acyl-sn-glycero-3-phosphatidate (n-C18:0) transporter via facilitated diffusion (periplasm) (2AGPA180tipp)
   2-octadecanoyl-sn-glycerol 3-phosphate [periplasm] -> 2-octadecanoyl-sn-glycerol 3-phosphate [cytosol]
   Genes: lplT [ECD_02683]

687. 2-Acyl-sn-glycero-3-phosphatidate (n-C14:1) transporter via facilitated diffusion (periplasm) (2AGPA141tipp)
   2-tetradec-7-enoyl-sn-glycerol 3-phosphate [periplasm] -> 2-tetradec-7-enoyl-sn-glycerol 3-phosphate [cytosol]
   Genes: lplT [ECD_02683]

688. 2-Acyl-sn-glycero-3-phosphoethanolamine (n-C14:0) transporter via facilitated diffusion (periplasm) (2AGPE140tipp)
   2-Acyl-sn-glycero-3-phosphoethanolamine (n-C14:0) [periplasm] -> 2-Acyl-sn-glycero-3-phosphoethanolamine (n-C14:0) [cytosol]
   Genes: lplT [ECD_02683]

689. 2-Acyl-sn-glycero-3-phosphoethanolamine (n-C16:0) transporter via facilitated diffusion (periplasm) (2AGPE160tipp)
   2-Acyl-sn-glycero-3-phosphoethanolamine (n-C16:0) [periplasm] -> 2-Acyl-sn-glycero-3-phosphoethanolamine (n-C16:0) [cytosol]
   Genes: lplT [ECD_02683]

690. 2-Acyl-sn-glycero-3-phosphoethanolamine (n-C18:0) transporter via facilitated diffusion (periplasm) (2AGPE180tipp)
   2-Acyl-sn-glycero-3-phosphoethanolamine (n-C18:0) [periplasm] -> 2-Acyl-sn-glycero-3-phosphoethanolamine (n-C18:0) [cytosol]
   Genes: lplT [ECD_02683]

691. 2-Acyl-sn-glycero-3-phosphoethanolamine (n-C14:1) transporter via facilitated diffusion (periplasm) (2AGPE141tipp)
   2-Acyl-sn-glycero-3-phosphoethanolamine (n-C14:1) [periplasm] -> 2-Acyl-sn-glycero-3-phosphoethanolamine (n-C14:1) [cytosol]
   Genes: lplT [ECD_02683]

692. 2-Acyl-sn-glycero-3-phosphoethanolamine (n-C16:1) transporter via facilitated diffusion (periplasm) (2AGPE161tipp)
   2-Acyl-sn-glycero-3-phosphoethanolamine (n-C16:1) [periplasm] -> 2-Acyl-sn-glycero-3-phosphoethanolamine (n-C16:1) [cytosol]
   Genes: lplT [ECD_02683]

693. 2-Acyl-sn-glycero-3-phosphatidate (n-C16:1) transporter via facilitated diffusion (periplasm) (2AGPA161tipp)
   2-hexadec-9-enoyl-sn-glycerol 3-phosphate [periplasm] -> 2-hexadec-9-enoyl-sn-glycerol 3-phosphate [cytosol]
   Genes: lplT [ECD_02683]

694. 2-Acyl-sn-glycero-3-phosphatidate (n-C18:1) transporter via facilitated diffusion (periplasm) (2AGPA181tipp)
   2-octadec-11-enoyl-sn-glycerol 3-phosphate [periplasm] -> 2-octadec-11-enoyl-sn-glycerol 3-phosphate [cytosol]
   Genes: lplT [ECD_02683]

695. 2-Acyl-sn-glycero-3-phosphoglycerol (n-C12:0) transporter via facilitated diffusion (periplasm) (2AGPG120tipp)
   2-Acyl-sn-glycero-3-phosphoglycerol (n-C12:0) [periplasm] -> 2-Acyl-sn-glycero-3-phosphoglycerol (n-C12:0) [cytosol]
   Genes: lplT [ECD_02683]

696. Phosphatidate transport via ABC system (n-C14:1, periplasm) (PA141abcpp)
   ATP [cytosol] + H2O [cytosol] + 1,2-ditetradec-7-enoyl-sn-glycerol 3-phosphate [cytosol] -> ADP [cytosol] + H+ [cytosol] + 1,2-ditetradec-7-enoyl-sn-glycerol 3-phosphate [periplasm] + Phosphate [cytosol]
   Genes: msbA [ECD_00918]

697. Phosphatidate transport via ABC system (n-C16:1, periplasm) (PA161abcpp)
   ATP [cytosol] + H2O [cytosol] + 1,2-dihexadec-9-enoyl-sn-glycerol 3-phosphate [cytosol] -> ADP [cytosol] + H+ [cytosol] + 1,2-dihexadec-9-enoyl-sn-glycerol 3-phosphate [periplasm] + Phosphate [cytosol]
   Genes: msbA [ECD_00918]

698. Phosphatidate transport via ABC system (n-C18:0, periplasm) (PA180abcpp)
   ATP [cytosol] + H2O [cytosol] + 1,2-dioctadecanoyl-sn-glycerol 3-phosphate [cytosol] -> ADP [cytosol] + H+ [cytosol] + 1,2-dioctadecanoyl-sn-glycerol 3-phosphate [periplasm] + Phosphate [cytosol]
   Genes: msbA [ECD_00918]

699. Phosphatidylethanolamine transport via ABC system (n-C12:0, periplasm) (PE120abcpp)
   ATP [cytosol] + H2O [cytosol] + Phosphatidylethanolamine (didodecanoyl, n-C12:0) [cytosol] -> ADP [cytosol] + H+ [cytosol] + Phosphatidylethanolamine (didodecanoyl, n-C12:0) [periplasm] + Phosphate [cytosol]
   Genes: msbA [ECD_00918]

700. Phosphatidylethanolamine transport via ABC system (n-C18:0, periplasm) (PE180abcpp)
   ATP [cytosol] + H2O [cytosol] + Phosphatidylethanolamine (dioctadecanoyl, n-C18:0) [cytosol] -> ADP [cytosol] + H+ [cytosol] + Phosphatidylethanolamine (dioctadecanoyl, n-C18:0) [periplasm] + Phosphate [cytosol]
   Genes: msbA [ECD_00918]

701. Glutathione (ox) transport via diffusion (extracellular to periplasm) (GTHOXtex)
   Oxidized glutathione [extracellular space] <-> Oxidized glutathione [periplasm]
   Genes: ompN [ECD_01348] or phoE [ECD_00238] or ompF [ECD_00933] or ompC [ECD_02142]

702. DsbA protein reoxidation reaction (aerobic) (DSBAO1)
   Periplasmic protein disulfide isomerase I (reduced) [periplasm] + Ubiquinone-8 [cytosol] -> Periplasmic protein disulfide isomerase I (oxidized) [periplasm] + Ubiquinol-8 [cytosol]
   Genes: dsbB [ECD_01160] and dsbA [ECD_03746]

703. Thiol:disulfide reductase (DsbC) (TDSR1)
   Protein disulfide isomerase II (oxidized) [periplasm] + Fused thiol:disulfide interchange protein (reduced) [cytosol] -> Protein disulfide isomerase II (reduced) [periplasm] + Fused thiol:disulfide interchange protein (oxidized) [cytosol]
   Genes: dsbC [ECD_02725] and dsbD [ECD_04006]

704. Phosphatidylethanolamine transport via ABC system (n-C18:1, periplasm) (PE181abcpp)
   ATP [cytosol] + H2O [cytosol] + Phosphatidylethanolamine (dioctadec-11-enoyl, n-C18:1) [cytosol] -> ADP [cytosol] + H+ [cytosol] + Phosphatidylethanolamine (dioctadec-11-enoyl, n-C18:1) [periplasm] + Phosphate [cytosol]
   Genes: msbA [ECD_00918]

705. 1,2 diacylglycerol transport via flipping (periplasm to cytoplasm, n-C16:1) (12DGR161tipp)
   1,2-Diacyl-sn-glycerol (dihexadec-9-enoyl, n-C16:1) [periplasm] -> 1,2-Diacyl-sn-glycerol (dihexadec-9-enoyl, n-C16:1) [cytosol]

706. 1,2 diacylglycerol transport via flipping (periplasm to cytoplasm, n-C18:1) (12DGR181tipp)
   1,2-Diacyl-sn-glycerol (dioctadec-11-enoyl, n-C18:1) [periplasm] -> 1,2-Diacyl-sn-glycerol (dioctadec-11-enoyl, n-C18:1) [cytosol]

707. Thiol:disulfide reductase (DsbG) (TDSR2)
   Fused thiol:disulfide interchange protein (reduced) [cytosol] + Periplasmic disulfide isomerase/thiol-disulphide oxidase (oxidized) [periplasm] -> Fused thiol:disulfide interchange protein (oxidized) [cytosol] + Periplasmic disulfide isomerase/thiol-disulphide oxidase (reduced) [periplasm]
   Genes: dsbG [ECD_00573] and dsbD [ECD_04006]

708. Glutathione transport via diffusion (extracellular to periplasm) (GTHRDtex)
   Reduced glutathione [extracellular space] <-> Reduced glutathione [periplasm]
   Genes: ompN [ECD_01348] or phoE [ECD_00238] or ompF [ECD_00933] or ompC [ECD_02142]

709. Reduced glutathione via ABC system (periplasm) (GTHRDabcpp)
   ATP [cytosol] + Reduced glutathione [periplasm] + H2O [cytosol] -> ADP [cytosol] + Reduced glutathione [cytosol] + H+ [cytosol] + Phosphate [cytosol]
   Genes: gsiA [ECD_00796] and gsiC [ECD_00798] and gsiB [ECD_00797] and gsiD [ECD_00799]

710. Glutathione export via ABC system (cytoplasm to periplasm) (GTHRDabc2pp)
   ATP [cytosol] + Reduced glutathione [cytosol] + H2O [cytosol] -> ADP [cytosol] + Reduced glutathione [periplasm] + H+ [cytosol] + Phosphate [cytosol]
   Genes: cydC [ECD_00890] and cydD [ECD_00891]

711. NADH dehydrogenase (ubiquinone-8 & 3 protons) (periplasm) (NADH16pp), EC 1.6.5.3
   4 H+ [cytosol] + Nicotinamide adenine dinucleotide - reduced [cytosol] + Ubiquinone-8 [cytosol] -> 3 H+ [periplasm] + Nicotinamide adenine dinucleotide [cytosol] + Ubiquinol-8 [cytosol]
   Genes: nuoJ [ECD_02205] and nuoI [ECD_02206] and nuoB [ECD_02212] and nuoA [ECD_02213] and nuoH [ECD_02207] and nuoM [ECD_02202] and nuoK [ECD_02204] and nuoF [ECD_02209] and nuoL [ECD_02203] and nuoN [ECD_02201] and nuoG [ECD_02208] and nuoC [ECD_02211] and nuoE [ECD_02210]